GUP1 (SGD:S000003052)
Organism: Saccharomyces cerevisiae S288C
Type: Gene Ontology causal activity model

Annotated activities:
- GUP1 has acyltransferase activity, transferring groups other than amino-acyl groups [mutant phenotype: PMID 18036137]
- GUP1 acts in GPI anchor biosynthetic process [mutant phenotype: PMID 16597698]
- GUP1 acts in glycerol catabolic process [mutant phenotype: PMID 10747858]
- GUP1 acts in glycerol transmembrane transport [mutant phenotype: PMID 10931309]
Other statements:
- GUP1 (located in endoplasmic reticulum) [direct assay: PMID 15813700]
- GUP1 (located in plasma membrane) [direct assay: PMID 15813700]